Text mining of the figure suggests these Homo sapiens genes: IL6, STAT1, STAT3, ROCK1, TYK2, ACTA2, ACTB, ROCK2, STAT6, STAT2, REL, RELA, RELB, TP53, RHO, PDLIM5, JAK1, JAK2, JAK3, ACTA1, ACTC1, STAT4, STAT5A, ACTG2, STAT5B, NFKB1, ACTG1, NFKB2, MLC1

Caption: Model of how the ∆133p53 isoform regulates the JAK-STAT3 and RhoA-ROCK pathways to promote inflammation and invasion. Wt p53 is activated by some (as yet undefined) stress signal, which turns on ∆133p53. ∆133p53 increases IL-6, which, then binds to its receptor and signals through the JAK-STAT pathway to amplify the IL-6 signal further. The JAK-STAT pathway, now constitutively activated by ∆133p53, drives actin polarisation, cell migration via RhoA-ROCK signalling and alters migration of immune cells
Paper: ∆133p53 isoform promotes tumour invasion and metastasis via interleukin-6 activation of JAK-STAT and RhoA-ROCK signalling. Hamish Campbell, et al. Nat Commun. 2018;9:254. PMC5772473, Fig. 8
Pathway figure: How the ∆133p53 isoform regulates the JAK-STAT3 and RhoA-ROCK pathways to promote inflammation and invasion
